Automatic matches of the figure's words to Homo sapiens gene names (unchecked): ATF1

Caption: A model for the dual regulation of ecm33+ gene expression and its putative involvement in the negative feedback regulation of the Pmk1 MAPK signaling pathway. Regulatory elements in the promoter are schematically represented. Dotted lines denote hitherto uncharacterized processes. Ecm33 may exert its effect on Ca2+/calcineurin signaling largely via Pmk1 pathway and partly via other Ca2+-influx machineries.
Paper: The Cell Surface Protein Gene ecm33+ Is a Target of the Two Transcription Factors Atf1 and Mbx1 and Negatively Regulates Pmk1 MAPK Cell Integrity Signaling in Fission Yeast. Hirofumi Takada, et al. Mol Biol Cell. 2010 Feb 15;21(4):674-685. PMC2820430, F8
Pathway figure: A model for the dual regulation of ecm33+ gene expression and its putative involvement in the negative feedback regulation of the Pmk1 MAPK signaling pathway
